Odaph mouse PMID:33772937
GO-CAM causal activity model. Organism: Mus musculus.
Gene products: Odaph

Activities:
1. activity of Odaph [mutant phenotype: PMID 33772937]
   is causally upstream of or within gene expression [mutant phenotype: PMID 33772937]
2. activity of Odaph [mutant phenotype: PMID 33772937]
   is causally upstream of or within amelogenesis [mutant phenotype: PMID 33772937]
3. activity of Odaph [mutant phenotype: PMID 33772937]
   is causally upstream of or within enamel mineralization [mutant phenotype: PMID 33772937]
4. activity of Odaph [mutant phenotype: PMID 33772937]
   is causally upstream of or within ameloblast differentiation [mutant phenotype: PMID 33772937]
5. activity of Odaph [mutant phenotype: PMID 33772937]
   is causally upstream of or within step 6 (establishment or maintenance of cell polarity) [mutant phenotype: PMID 33772937]
6. establishment or maintenance of cell polarity
   occurs in: ameloblast [PMID 33772937]
7. activity of Odaph [mutant phenotype: PMID 33772937]
   is causally upstream of or within basement membrane organization [mutant phenotype: PMID 33772937]